HIF1A executes a late-stage PPARGamma-dependent lipid storage program in differentiated adipocytes
HIF1α reinforces PPARγ-dependent metabolic rechanneling to support lipid accumulation in adipocytes. Chaonan Zhu, et al. Front Mol Med. 2026 Feb 23;6(NA). PMC12968251, F5

HIF1α executes a late-stage PPARγ-dependent lipid storage program in differentiated adipocytes. The schematic illustrates state-dependent metabolic reprogramming in differentiated adipocytes under normoxic vs. hypoxic or HFD conditions. (A) Under normoxia, HIF1α remains unstable and transcriptionally inactive in the differentiated adipocytes. The glycolytic flux primarily supports catabolic metabolism with limited diversion of the glycolytic intermediates into glycerolipid biosynthesis. Basal GPD1 and GPAT activities sustain low-level TAG synthesis, resulting in small lipid droplets as well as glucose homeostasis and insulin sensitivity preservation. (B) Under hypoxia or HFD, HIF1α is stabilized and transcriptionally activated in the differentiated PPARγ-competent adipocytes. HIF1α activation is associated with enhanced glycolysis and increased rechanneling of DHAP into the glycerolipid biosynthetic pathway via upregulation of GPD1 and GPAT. This metabolic shunt promotes increased TAG synthesis, lipid droplet expansion, and adipocyte hypertrophy, thereby impairing glucose homeostasis and insulin resistance. Genetic perturbation using aP2-Cre primarily targets mature adipocytes. HFD, high-fat diet; TAG, triacylglyceride; PPARγ, peroxisome proliferator-activated receptor gamma; DHAP, dihydroxyacetone phosphate; GPD1, glycerol-3-phosphate dehydrogenase 1; GPAT, glycerol-3-phosphate acyltransferase

Candidate Mus musculus genes, from OCR of the figure and alias matching: Hif1a, pk, Gpd1, Tag
